MNXR204072: reaction in the MetaNetX namespace

Reaction: 7-hydroxy-3-alpha-iso-pravastatin [side 1] + H(+) [side 2] + ADP [side 2] + phosphate [side 2] = 7-hydroxy-3-alpha-iso-pravastatin [side 2] + ATP [side 2] + H2O [side 2]
Mass and charge balanced. Transport between compartments.

The same reaction in each source database:
- VMH 7HPVSteb: Water [cytosol] + ATP [cytosol] + 7-hydroxy-3-alpha-iso-pravastatin [cytosol] => h [cytosol] + ADP [cytosol] + hydrogenphosphate [cytosol] + 7-hydroxy-3-alpha-iso-pravastatin [extracellular]
